DSN1 (Homo sapiens): relations recorded in Comparative Toxicogenomics Database
Gene-to-gene relations here were derived automatically, often by joining two papers through a shared chemical. They need not mean that one gene acts on the other.

DSN1 has its expression controlled by EGF [PMID 24758408].
DSN1 has its state changed by CXCL8 [PMID 25435355, 28238931]; HSPA1A [PMID 25435355, 31730894]; OGA.
DSN1 is affected by 17beta-estradiol [PMID 24758408, 31614463]; 2,3,7,8-tetrachlorodibenzodioxine [PMID 20106945, 21570461, 21632981, 22574217]; Dasatinib [PMID 20579391]; Enterolactone [PMID 19167446]; FR900359 [PMID 37730182]; N(alpha)-methyl-L-tryptophan [PMID 31054353]; Resveratrol [PMID 19167446, 23557933]; acrolein [PMID 32699268]; aflatoxin B1 [PMID 27153756]; all-trans-retinoic acid [PMID 33167477]; alpha-pinene [PMID 32699268]; azathioprine [PMID 22623647]; benzo[a]pyrene [PMID 25435355, 32234424]; benzo[a]pyrene diol epoxide I [PMID 26238291]; bisphenol A [PMID 25181051, 29275510, 30816183, 30903817, 32528016]; cisplatin [PMID 27392435, 27594783]; copper(II) sulfate [PMID 19549813]; coumarin [PMID 35688186]; coumestrol [PMID 19167446]; cyclosporin A [PMID 20106945, 21632981, 25562108]; diazinon [PMID 22964155]; dicrotophos [PMID 28302478]; dioxygen [PMID 26516004]; enzyme inhibitor [PMID 23301498]; leflunomide [PMID 28988120].
DSN1 is affected by methyl methanesulfonate [PMID 23649840]; ozone [PMID 32699268]; paracetamol [PMID 22230336, 33387578]; propanal [PMID 26079696]; sunitinib [PMID 31533062]; temozolomide [PMID 31758290]; testosterone enanthate [PMID 17440010]; urethane [PMID 28818685]; valproic acid [PMID 25979313, 28001369]; volatile organic compound [PMID 32699268].